p-coumaroyl-CoA:quinate hydroxycinnamoyltransferase
KEGG reaction R07432

Equation
p-Coumaroyl-CoA + Quinate <=> CoA + p-Coumaroyl quinic acid

Compounds
- CoA (C00010, C21H36N7O16P3S)
- p-Coumaroyl-CoA (C00223, C30H42N7O18P3S)
- Quinate (C00296, C7H12O6)
- p-Coumaroyl quinic acid (C12208, C16H18O8)

Substrate-product pairs
- CoA / p-Coumaroyl-CoA (RC00004)
- Quinate / p-Coumaroyl quinic acid (RC00055)
- p-Coumaroyl-CoA / p-Coumaroyl quinic acid (RC02864)

Pathways
- Phenylpropanoid biosynthesis (map00940)
- Flavonoid biosynthesis (map00941)
- Stilbenoid, diarylheptanoid and gingerol biosynthesis (map00945)
- Biosynthesis of secondary metabolites (map01110)

Enzymes
- shikimate O-hydroxycinnamoyltransferase (EC 2.3.1.133)

Orthologs
- shikimate O-hydroxycinnamoyltransferase (HCT, K13065): Arabidopsis SHT, HCT, AT5G57840
